Flagellar-mediated impacts on biofilm-relevant surface signaling
Genetic analysis of flagellar-mediated surface sensing by Pseudomonas aeruginosa PA14. Sherry L. Kuchma, et al. J Bacteriol. 2025 Jul;207(7). PMC12288467, F5

Proposed model for flagellar-mediated impacts on biofilm-relevant surface signaling. (1) Surface contact is sensed as increased load on the flagellum, which transmits this signal by modulating stator incorporation. We propose that mutations in fliC and flgK leading to loss of the flagellar filament mimic this signaling process. (2) PilY1 acts as a mechanosensor at the T4P tip to detect surface contact and relay this outside-in signal via the minor pilins (including PilW and PilX) and the alignment complex (PilMNOP) to SadC (45, 48, 49, 80). B/T/U refers to extension (PilB) and retraction ATPases (PilT/U). (3) Assembly of a complete flagellar basal body inhibits production of c-di-GMP in favor of motility. Disruption of basal body assembly elicits Pel production in a stator-independent pathway. (4) The DGCs, SadC and RoeA, contribute to pools of c-di-GMP that repress motility and activate production of Pel EPS to promote biofilm formation. (5) The FlgZ-c-di-GMP complex facilitates FlgZ-MotC interaction to remove the MotCD stator from the motor, disabling surface motility and allowing for interaction of MotC with SadC to further stimulate c-di-GMP production in a positive feedback loop (36, 37)
